Relations of Homo sapiens F3 in Comparative Toxicogenomics Database, through Pathway Commons
Gene-to-gene relations here were derived automatically, often by joining two papers through a shared chemical. They need not mean that one gene acts on the other.

F3 changes the state of CASP3 [PMID 18246814, 18278454]; CXCL8 [PMID 17450221]; IL6 [PMID 17450221].
F3 controls expression of BCL2.
F3 has its expression controlled by AGT [PMID 18060435]; AHR [PMID 30324315]; F2 [PMID 19944065]; ICAM1; IL1B; NFE2L2 [PMID 33814512]; NOG [PMID 27188386]; NOX4 [PMID 24752501]; PKM [PMID 20978007]; REL [PMID 23114885]; RELA [PMID 23114885]; TGFB1 [PMID 30165855]; TNF [PMID 18060435]; VCAM1.
F3 has its state changed by IL1B; NPPB [PMID 16333235, 20339970, 23114885]; SLCO1B1 [PMID 9081680, 16046661, 23564645, 32259555]; SLCO1B3 [PMID 9081680, 16046661]; SLCO2B1 [PMID 9081680, 16046661]; VDR [PMID 23114885, 27450565].
F3 is affected by (-)-epigallocatechin 3-gallate [PMID 19944065]; (R)-noradrenaline [PMID 23114885]; 1,3-benzothiazole-2-thiol [PMID 25569083]; 1-nitropyrene [PMID 19041380]; 17beta-estradiol [PMID 20106945, 20660070, 30165855, 32145629]; 2,3,7,8-tetrachlorodibenzodioxine [PMID 15644576, 17035482, 19684285, 20106945, 21632981, 22298810 and 2 more]; 2,6-di-tert-butyl-4-methylphenol [PMID 7600656]; 2-(2-amino-3-methoxyphenyl)chromen-4-one [PMID 15020266, 16009787, 20118172, 27556861]; 2-trans,6-trans,10-trans-geranylgeranyl diphosphate [PMID 18031796]; 3,3',4,4',5-pentachlorobiphenyl [PMID 35618242]; 3,4-methylenedioxymethamphetamine [PMID 20118172]; 5-fluorouracil [PMID 16510598]; AM-251 [PMID 27556861]; Arsenic [PMID 24675094, 25304211]; Arsenic Trioxide [PMID 10400422, 10803529, 11189487, 11721405, 11775254, 11779431 and 8 more]; CGP 52608 [PMID 28238834]; CH-223191 [PMID 30324315]; Copper [PMID 7600656, 22465980, 24403277]; Dithiothreitol [PMID 17726162]; GW 9662 [PMID 25569083]; Glucose [PMID 35264022]; HEME [PMID 18983524]; JWH-133 [PMID 27556861]; L-ascorbic acid [PMID 23114885]; LY294002 [PMID 15020266, 15371228, 16009787].
F3 is affected by Methanandamide [PMID 27556861]; N(alpha)-methyl-L-tryptophan [PMID 31054353]; N-acetyl-L-cysteine [PMID 23114885]; N-acetylsphingosine [PMID 27556861]; N-ethylmaleimide [PMID 25569083]; Resveratrol [PMID 9974427, 11858183, 12871381]; SB 203580 [PMID 15371228, 16009787, 20118172, 27556861, 30324315]; Silver [PMID 26014281]; Sudan I [PMID 25569083]; Temsirolimus [PMID 25569083]; U0126 [PMID 15371228, 25569083, 25858758]; Vincristine [PMID 12542493, 20624997]; Vitamin E [PMID 7600656, 10216089, 23114885]; abiraterone [PMID 25569083]; actinomycin D [PMID 30324315]; aflatoxin B1 [PMID 20106945, 22100608, 27153756, 33354967]; all-trans-retinoic acid [PMID 10400422, 10803529, 11189487, 11721405, 11775254, 11779431 and 7 more]; amiodarone [PMID 18974383, 23305835]; amphetamine [PMID 20118172]; anandamide [PMID 27556861]; anthra[1,9-cd]pyrazol-6(2H)-one [PMID 16009787, 19944065, 20118172, 27556861]; arachidonic acid [PMID 27556861]; aristolochic acid A [PMID 33212167]; asbestos; barium chloride [PMID 23305835].
F3 is affected by benzene [PMID 21147609]; benzo[a]pyrene [PMID 19770486, 20064835, 20106945, 21632981, 22610609, 23735875 and 2 more]; benzo[b]fluoranthene [PMID 25569083]; bisphenol A [PMID 29275510, 34947998]; bortezomib [PMID 23696885]; bryostatin 1 [PMID 25569083]; bryostatin 2 [PMID 25569083]; butan-1-ol [PMID 29432896]; cangrelor [PMID 20200314]; cannabidiol [PMID 27556861]; cannabinoid [PMID 31250491]; capsazepine [PMID 27556861]; chloropicrin [PMID 26352163, 28476498]; chlorphenamine [PMID 16009787]; clomiphene [PMID 25569083]; cobalt dichloride [PMID 25569083]; concanamycin A [PMID 25569083]; copper(II) sulfate [PMID 19549813]; crizotinib [PMID 25569083]; crocidolite asbestos [PMID 15371228, 15636197]; curcumin [PMID 18983524]; cycloheximide [PMID 11876987]; cyclophosphamide [PMID 17403535]; cytochalasin D [PMID 25858758]; daunorubicin [PMID 11721405].
F3 is affected by deoxynivalenol [PMID 31863870]; desferrioxamine B [PMID 25858758]; desloratadine [PMID 25569083]; dexamethasone [PMID 11733402, 23696885, 25047013]; diallyl trisulfide [PMID 35022635]; diazinon [PMID 22964155]; dibenziodolium [PMID 24752501]; diethylstilbestrol [PMID 36621641]; diphenhydramine [PMID 16009787]; dobutamine [PMID 16286589]; donepezil hydrochloride [PMID 32174113]; dopamine [PMID 20118172]; dorsomorphin [PMID 27188386]; doxorubicin [PMID 29803840]; enalapril [PMID 18060435, 22188725]; ethanol [PMID 24065054, 25569083, 29432896]; etoposide [PMID 12542493]; everolimus [PMID 19567381]; ferric ammonium citrate [PMID 25858758]; fluorometholone [PMID 35264022]; fluvastatin [PMID 9081680]; fructose [PMID 31655124]; geranylgeraniol [PMID 9081680, 12753293]; glutathione [PMID 17726162]; glycidyl methacrylate [PMID 36641056].
F3 is affected by hinokiflavone [PMID 8882428]; histamine [PMID 16009787, 20978007, 25569083]; histamine phosphate [PMID 25569083]; ibuprofen [PMID 17070997]; imatinib methanesulfonate [PMID 25569083]; indole-3-acetic acid [PMID 30324315]; indometacin [PMID 20200314]; isobutanol [PMID 29432896]; ketoconazole [PMID 25569083]; lenalidomide [PMID 23696885]; lipopolysaccharide [PMID 9081680, 9102164, 11858183, 12473561, 15824212, 17141290 and 4 more]; lithium chloride [PMID 15371228]; losartan [PMID 18060435, 22188725]; malathion [PMID 37047231]; mancozeb [PMID 25569083]; medroxyprogesterone acetate [PMID 11733402, 16011840]; mepyramine [PMID 16009787]; mercury dibromide [PMID 26272509, 27188386]; mercury dichloride [PMID 17726162]; methotrexate [PMID 12542493, 16005536]; methylmercury chloride [PMID 28001369]; mevalonic acid [PMID 9081680, 12753293]; mifamurtide [PMID 25569083]; mifepristone [PMID 15562024]; mithramycin [PMID 15636197].
F3 is affected by mometasone furoate [PMID 25569083]; nickel atom [PMID 23195993]; nickel sulfate [PMID 22714537]; nicotinamide [PMID 14627904]; notoginsenoside R1 [PMID 9102164]; ochratoxin A [PMID 18289624]; oxaliplatin [PMID 16510598]; paclitaxel [PMID 19944065]; palbociclib [PMID 22869556]; paracetamol [PMID 29067470, 32479839]; perfluorohexanesulfonic acid [PMID 25812627]; perfluorononanoic acid [PMID 25812627]; perfluorooctane-1-sulfonic acid [PMID 25812627]; perfluorooctanoic acid [PMID 25812627]; phenethyl isothiocyanate [PMID 26678675]; phenobarbital [PMID 19159669]; phenylmercury acetate [PMID 26272509, 27188386]; phorbol 13-acetate 12-myristate [PMID 9974427, 18289624, 25569083]; pirinixic acid [PMID 17141290]; primaquine [PMID 25569083]; primidone [PMID 25569083]; probucol [PMID 7600656]; progesterone [PMID 15562024, 20631399, 20660070, 20726854, 21795739]; pyrrolidine dithiocarbamate [PMID 17141290]; quercetin [PMID 12871381].
F3 is affected by quercitrin [PMID 25193878]; quinolin-8-ol [PMID 25569083]; silicon dioxide [PMID 23806026, 29658397]; simvastatin [PMID 9081680, 10830219, 12753293, 12818400, 15824212, 17513194 and 2 more]; sirolimus [PMID 19567381]; sirtinol [PMID 20978007]; sodium arsenite [PMID 33814512, 34032870]; splitomicin [PMID 20978007]; staurosporine [PMID 15371228]; sulfasalazine [PMID 18983524]; sulforaphane [PMID 31838189, 33814512]; sunitinib [PMID 31533062]; tamibarotene [PMID 15020266]; tamoxifen [PMID 14699072, 20937368]; temozolomide [PMID 31758290]; terconazole [PMID 25569083]; tibolone [PMID 16011840]; tin(II) chloride (anhydrous) [PMID 25569083]; titanium dioxide [PMID 22352400]; triclosan [PMID 30510588]; valproic acid [PMID 23179753, 24383497, 24935251, 28001369, 29154799]; wortmannin [PMID 16009787]; zoledronic acid [PMID 24714768]; zotarolimus [PMID 19567381].
F3 is in a complex with REL; RELA; RORA.